Angiotensin-converting enzyme inhibitor
KEGG drug group DG01501

Class:
* Cardiovascular agent
* DG01925  Renin-angiotensin system inhibitor
* DG03231  Antihypertensive

Members:
* D00251  Captopril (JP19/USP/INN)  <JP/US>
* Enalapril
* D07892  Enalapril (INN)
* D00621  Enalapril maleate (JP19/USP)  <JP/US>
* Lisinopril
* D08131  Lisinopril (INN)
* D00362  Lisinopril (USP); Lisinopril hydrate (JP19)  <JP/US>
* Perindopril
* D03753  Perindopril (USAN/INN)
* D00624  Perindopril erbumine (JAN/USP)  <JP/US>
* D11580  Perindopril arginine
* D00421  Ramipril (USP/INN)  <US>
* Quinapril
* D03752  Quinapril (INN)
* D00459  Quinapril hydrochloride (JP19/USP)  <US>
* Benazepril
* D07499  Benazepril (INN)
* D00620  Benazepril hydrochloride (JAN/USP)  <US>
* Cilazapril
* D07699  Cilazapril (INN)
* D01069  Cilazapril (USAN); Cilazapril hydrate (JP19)
* Fosinopril
* D07992  Fosinopril (INN)
* D00622  Fosinopril sodium (USP)  <US>
* D00383  Trandolapril (JAN/USP/INN)  <JP/US>
* Spirapril
* D08529  Spirapril (INN)
* D03765  Spirapril hydrochloride (USAN)
* Delapril
* D07781  Delapril (INN)
* D01667  Delapril hydrochloride (JAN/USAN)  <JP>
* Moexipril
* D08225  Moexipril (INN)
* D00623  Moexipril hydrochloride (USP)  <US>
* Temocapril
* D08566  Temocapril (INN)
* D01119  Temocapril hydrochloride (JP19/USAN)  <JP>
* Zofenopril
* D08688  Zofenopril (INN)
* D03767  Zofenopril calcium (USAN)
* Imidapril
* D08068  Imidapril (INN)
* D01549  Imidapril hydrochloride (JP19)  <JP>
* D01900  Alacepril (JP19/INN)  <JP>
* D03769  Enalaprilat (USP)  <US>
* D03077  Benazeprilat (USAN/INN)
* D03440  Ceronapril (USAN/INN)
* D03756  Indolapril hydrochloride (USAN)
* D03758  Libenzapril (USAN/INN)
* D03760  Pentopril (USAN/INN)
* D03763  Pivopril (USAN/INN)
* D03772  Fosinoprilat (USAN/INN)
* D03773  Quinaprilat (USAN/INN)
* D03775  Spiraprilat (USAN/INN)
* D03776  Zofenoprilat arginine (USAN)
* D06076  Teprotide (USAN/INN)

Comment:
* ATC code: C09AA
